Reaction: alpha-aminobutyric acid (MNXM15850) + Keto-Acid (MNXM162544) = 2-oxobutanoate (MNXM159) + L-glutamine (MNXM37)
Not balanced or not checked.
Compounds:
- alpha-aminobutyric acid (MNXM15850; chebi:35621), C4H9NO2, charge 0, SMILES CCC(N)C(=O)O
- Keto-Acid (MNXM162544; seedM:cpd29316)
- 2-oxobutanoate (MNXM159; chebi:16763), C4H5O3, charge -1, SMILES CCC(=O)C(=O)[O-]
- L-glutamine (MNXM37; chebi:58359), C5H10N2O3, charge 0, SMILES NC(=O)CC[C@H]([NH3+])C(=O)[O-]

The same reaction in each source database:
- SABIO-RK: 2-Oxobutyrate + Glutamine = Aminobutyrate + Ketoacid

Names: kynurenine--oxoglutarate transaminase
EC numbers: 2.6.1.7 (kynurenine--oxoglutarate transaminase)
Source identifiers: SABIO-RK 7003
MetaNetX MNXR133117
